MNXR113937: O-phospho-L-serine:thiocarboxy-[sulfur-carrier protein] 2-amino-2-carboxyethyltransferase

Reaction: O-phospho-L-serine + C-terminal N-glycylaminoethanethioic S-acid residue = C-terminal Gly-NH-CH(2)-C(O)S-L-Cys + phosphate
Not balanced or not checked.
Compounds:
- O-phospho-L-serine (MNXM1094062; chebi:57524), C3H6NO6P, charge -2, SMILES [NH3+][C@@H](COP(=O)([O-])[O-])C(=O)[O-]
- C-terminal N-glycylaminoethanethioic S-acid residue (MNXM730270; chebi:90619), C4H7N2O2S*, charge 0, SMILES [*]NCC(=O)NCC(=O)S
- C-terminal Gly-NH-CH(2)-C(O)S-L-Cys (MNXM147926; chebi:90783), C7H12N3O4S*, charge 0, SMILES [*]NCC(=O)NCC(=O)SC[C@H]([NH3+])C(=O)[O-]
- phosphate (MNXM9; chebi:43474), HO4P, charge -2, SMILES [H]OP(=O)([O-])[O-]
EC numbers: 2.5.1.113 ([CysO sulfur-carrier protein]-thiocarboxylate-dependent cysteine synthase)

The same reaction in each source database:
- KEGG R10610 (O-phospho-L-serine:thiocarboxy-[sulfur-carrier protein] 2-amino-2-carboxyethyltransferase): O-Phospho-L-serine + Thiocarboxy-[sulfur-carrier protein] <=> [Sulfur-carrier protein]-Gly-NH-CH2-C(O)-S-L-cysteine + Orthophosphate
